A compound

[Properties]
Formula: C30H42
Exact mass: 402.3287
Mol weight: 402.65

[Reactions]
4,4'-Diapophytoene + 3 FAD <=> this compound + 3 FADH2 (R07653, EC 1.3.8.2)
this compound + 2 Reduced acceptor + 2 Oxygen <=> 4,4'-Diaponeurosporen-4-al + 2 Acceptor + 3 H2O (R09727, EC 1.14.99.44)
4,4'-Diapo-zeta-carotene + FAD <=> this compound + FADH2 (R09745, EC 1.3.8.2)
this compound + FAD <=> 4,4'-Diapolycopene + FADH2 (R09746, EC 1.3.8.2)

[Pathways]
Carotenoid biosynthesis (map00906)
Metabolic pathways (map01100)
Biosynthesis of secondary metabolites (map01110)

[Classification]
Lipids > PR  Prenol lipids > PR01 Isoprenoids > PR0106 C30 isoprenoids (triterpenes) > PR010601 Acyclic triterpenoids

This compound is 4,4'-Diaponeurosporene.
KEGG compound C16145

[Cross-references]
CAS: 53872-50-7
PubChem: 47205455
ChEBI: 62743
LIPIDMAPS: LMPR01070132
KNApSAcK: C00023134
PDB-CCD: C4D[PDBj]
NIKKAJI: J419.922G
